# SMN complex (GEMIN2, SMN1, SNRPB, SNRPDs)

Organism: Homo sapiens
Source: CORUM
Cell line: HeLa cells
Purification: two hybrid; coimmunoprecipitation; far western blotting
Reference: PMID 9323129

SMN (Survival of Motor Neurons) and its associated protein SIP1 are in a complex with spliceosomal snRNP proteins.The SMN/SIP1 complex is very stable. The findings suggest a role for SMN and SIP1 in spliceosomal snRNP biogenesis and function.

Subunits (7):
- GEMIN2 (gem nuclear organelle associated protein 2): Gem-associated protein 2
- SMN1 (survival of motor neuron 1, telomeric): Survival motor neuron protein
- SNRPB (small nuclear ribonucleoprotein polypeptides B and B1): Small nuclear ribonucleoprotein-associated proteins B and B'
- SNRPD1 (small nuclear ribonucleoprotein D1 polypeptide): Small nuclear ribonucleoprotein Sm D1
- SNRPD2 (small nuclear ribonucleoprotein D2 polypeptide): Small nuclear ribonucleoprotein Sm D2
- SNRPD3 (small nuclear ribonucleoprotein D3 polypeptide): Small nuclear ribonucleoprotein Sm D3
- SNRPE (small nuclear ribonucleoprotein polypeptide E): Small nuclear ribonucleoprotein E

Synonyms: SMN-GEMIN2-SNRP complex
Functions: spliceosomal snRNP assembly; cytoplasm; SMN-Gemin2 complex
Disease: Spinal muscular atrophy (SMA)
